TRAF3 (TNF receptor-associated factor 3)
Signalling relations curated in SPIKE. Organism: Homo sapiens.

- Member of: TRAFs (family)
- Upstream: OTUD5 inhibits (-) TRAF3 by deubiqitination [Kayagaki 2007, PMID 17991829]
- Upstream: OTUB1 inhibits (-) TRAF3 by deubiqitination [Li 2010, PMID 19996094]
- Upstream: OTUB2 inhibits (-) TRAF3 by deubiqitination [Li 2010, PMID 19996094]
- Downstream: TRAF3 inhibits (-) MAP3K14 by physical interaction [Liao 2004, PMID 15084608]
- Interacts with: RIPK1 (Y2H) [PMID 8612133]; ZMYND11 (IP) [PMID 20138174]; OTUD5 [PMID 17991829]; IFT54 [PMID 10791955]; MAP4K4 [PMID 14743216]; TRAF2 [PMID 12005438]; USP7 (IP) [PMID 16713569]; EDA2R (Y2H) [PMID 15280356, 17145710]; TRADD (Y2H) [PMID 8565075]; TANK (Y2H) [PMID 14743216, 17145710]; CD40 (Y2H) [PMID 7527023, 15485859, 17145710]; PRIM1 [PMID 14743216]; NFKB2 (Y2H) [PMID 14743216, 17145710]; MAP3K14 (Y2H) [PMID 14743216, 15084608, 17145710]; TRIM37 (IP) [PMID 16713569]; EDAR (Y2H) [PMID 11035039, 17145710]; TNFRSF14 (Y2H) [PMID 9162022, 17145710]